From oxygen to HIF and from HIF to oxygen
A Dialogue between the Hypoxia-Inducible Factor and the Tumor Microenvironment. Frédéric Dayan, et al. Cancer Microenviron. 2008 Dec;1(1):53-68. PMC2654353, Fig. 4

From oxygen to HIF and from HIF to oxygen. a A drop in the partial pressure of oxygen results in the inactivation of PHDs and FIH. Consequently the HIF pathway is activated, due respectively to inhibition of proteasomal degradation and a release of the C-TAD activity. b HIF in turn impacts on oxygen homeostasis by a double mechanism touching metabolism (green) and oxygen distribution/angiogenesis (red). HIF increases the glycolytic flux and represses the entrance of pyruvate into the Krebs cycle. The consequence is a decrease in oxygen consumption by mitochondrial respiration. In parallel HIF promotes angiogenesis via stimulation of vascular endothelial growth factor (VEGF), interleukin-A (IL-8) and angiopoitin-2 (Ang-2) leading to endothelial cell stimulation and blood vessel destabilization. In combination, HIF simultaneously increases tissue perfusion and decreases local oxygen consumption, thus promoting oxygen diffusion through hypoxic areas

Automatic matches of the figure's words to Homo sapiens gene names (unchecked): HIF3A, ARNT2, ARNT, VEGFD, CXCL8, PGF, EPAS1, VEGFA, HIF1A, VEGFB, VEGFC
